MNXR157264: Fatty acid CoA ligase Phenyl octanoate transport via vectoral Co A coupling

Reaction: PMF (MNXM01) [side 1] + 8 Phenyloctanoic acid (MNXM1093970) [side 1] + ATP (MNXM3) [side 2] + CoA (MNXM727276) [side 2] = PMF (MNXM01) [side 2] + Phenyl Octanoyl CoA Phe C80CoA (MNXM1094015) [side 2] + diphosphate (MNXM11) [side 2] + AMP (MNXM728294) [side 2]
Not balanced or not checked. Transport between compartments.

The same reaction in each source database:
- BiGG FACOALP80t2pp (Fatty acid CoA ligase Phenyl octanoate transport via vectoral Co A coupling): AMP C10H12N5O7P [cytosol] + H+ [cytosol] + Diphosphate [cytosol] + Phenyl Octanoyl CoA Phe C80CoA [cytosol] = ATP C10H12N5O13P3 [cytosol] + Coenzyme A [cytosol] + H+ [periplasm] + 8 Phenyloctanoic acid [periplasm]
